bromotriethylstannane
Oryctolagus cuniculus, Comparative Toxicogenomics Database, MeSH C026405

Bromotriethylstannane results in decreased activity of protein:
- GSTM1 (PMID 7733673)

Interactions in context:
- bromotriethylstannane inhibits the reaction [GSTM1 protein affects the metabolism of Dinitrochlorobenzene] (PMID 7733673)
